Complex: ATP1A3-ATP1B1 complex
Species: Homo sapiens
Database: CORUM
Description: Cardiac glycosides inhibit the Na+,K+-ATPase and are used for the treatment of symptomatic heart failure and atrial fibrillation. In human heart three isoforms of Na+,K+-ATPase are expressed: alpha1beta1, alpha2beta1 and alpha3beta1. It is unknown, if clinically used cardiac glycosides differ in isoform specific affinities, and if the isoforms have specific subcellular localization in human cardiac myocytes. Human Na+,K+-ATPase isoforms alpha1beta1, alpha2beta1 and alpha3beta1 were expressed in yeast which has no endogenous Na+,K+-ATPase. Isoform specific affinities of digoxin, digitoxin, beta-acetyldigoxin, methyldigoxin and ouabain were assessed in [3H]-ouabain binding assays in the absence or presence of K+ (each n=5).
Functions: sodium ion transmembrane transport; potassium ion transmembrane transport; proton transmembrane transport
Drugs: The digoxin inhibits function of ATP1A3-ATP1B1 complex [PMID: 19751721].
Cell line: cardiomyocytes
Purification: western blot
Reference: PMID 19751721

Subunits (2):
- ATP1B1 (ATPase Na+/K+ transporting subunit beta 1): Sodium/potassium-transporting ATPase subunit beta-1
- ATP1A3 (ATPase Na+/K+ transporting subunit alpha 3): Sodium/potassium-transporting ATPase subunit alpha-3
